Bach1 (MGI:MGI:894680)
Organism: Mus musculus
Type: Gene Ontology causal activity model

Annotated activities:
- Bach1 has DNA binding [direct assay: PMID 8887638]
- Bach1 has DNA-binding transcription factor activity [direct assay: PMID 8887638]
- Bach1 acts causally upstream of or within regulation of DNA-templated transcription [direct assay: PMID 8887638]
- Bach1 has protein binding; input Mafk [physical interaction: PMID 8887638]
Other statements:
- Bach1 (located in nucleus) [direct assay: PMID 8887638]